Caption: Proposed substrates for LTP in the LPP. Glutamate released during bursts of high-frequency gamma activity binds to mGluR5 receptors resulting in activation of the enzyme DAGL-α and the synthesis of 2-AG. The ECB diffuses from the postsynaptic compartment to CB1Rs located on LPP terminals where it is degraded by MGL. CB1Rs initiate 2 signaling cascades. The first (#1) which is depressed by pregnenolone (pregn), engages ERK leading to phosphorylation and degradation of the vesicle protein Munc18-1. This depresses vesicle-membrane fusion and glutamate release. The second (#2) CB1R pathway stimulates integrin-associated FAK, which targets small GTPases (RhoA) and ROCK. CB1R signaling is biased toward pathway #1 in the S–C projection in CA1 but toward pathway #2 in the LPP. Related to this, the Munc18-1 route does not contribute to lppLTP while the FAK route is necessary but not sufficient for production of lppLTP. Expression of this atypical LPP potentiation also requires activation of a subclass (nonRGD) of β1 integrins by high-frequency afferent activity. It is proposed that ligands for these presynaptic integrins are generated by NMDAR activation, associated increases in postsynaptic calcium, and the release of unspecified factors (“??”) that activate extracellular MMPs. The latter generate matrix protein fragments that bind to the integrins and contribute to their activation. Integrins, in conjunction with CB1R, signal to FAK and separately engage a second, homologous kinase (Pyk2). The tyrosine kinases then activate small GTPases and their downstream effectors (ROCK, etc.) along with other actin signaling events (“??”) leading to reorganization of the presynaptic cytoskeleton (dashed horizontal line). This results in enhanced glutamate release probability by improved vesicle docking.
Paper: Atypical Endocannabinoid Signaling Initiates a New Form of Memory-Related Plasticity at a Cortical Input to Hippocampus. Weisheng Wang, et al. Cereb Cortex. 2018 Jul;28(7):2253-2266. PMC5998949, Figure 7
Pathway figure: Proposed substrates for LTP in the LPP
